Reaction: propanoate (MNXM1094052) [side 1] + acetoacetate (MNXM729595) [side 2] = propanoate (MNXM1094052) [side 2] + acetoacetate (MNXM729595) [side 1]
Mass and charge balanced. Transport between compartments.

The same reaction in each source database:
- BiGG: Propionate (n-C3:0) [cytosol] + Acetoacetate [extracellular] = Acetoacetate [cytosol] + Propionate (n-C3:0) [extracellular]
- VMH: Acetoacetate [cytosol] + Propionate [extracellular] => Propionate [cytosol] + Acetoacetate [extracellular]

Names: Major Facilitator(MFS)
EC numbers: 2.A.1.13.1
Source identifiers: BiGG r2082, VMH r2082
MetaNetX MNXR105984
